EC 3.5.2.16: maleimide hydrolase (BRENDA)
Reaction: Maleimide + H2O = maleamic acid
Class: Hydrolases > Acting on carbon-nitrogen bonds, other than peptide bonds > In cyclic amides
Synonyms: CIH, cyclic imide hydrolase, cyclic-imide amidohydrolase (decyclicizing), imidase
BRENDA pathways: alanine metabolism
KEGG pathways: Pantothenate and CoA biosynthesis; Pyrimidine metabolism; beta-Alanine metabolism
MetaCyc pathways: uracil degradation I (reductive)

Ogawa, J.; Soong, C.L.; Ito, M.; Segawa, T.; Prana, T.; Prana, M.S.; Shimizu, S. 3-Carbamoyl-alpha-picolinic acid production by imidase-catalyzed regioselective hydrolysis of 2,3-pyridinedicarboximide in a water-organic solvent, two-phase system (2000), Appl. Microbiol. Biotechnol., 54, 331-334.
Organisms: Paenarthrobacter ureafaciens
Substrates and products: 2,3-pyridinedicarboximide + H2O -> 3-carbamoyl-alpha-picolinic acid (product: 94.5% regioisomeric purity)

Su, T.M.; Yang, Y.S. Identification, purification, and characterization of a thermophilic imidase from pig liver (2000), Protein Expr. Purif., 19, 289-297.
Organisms: Sus scrofa
Protein: thermophilic enzyme
Natural substrates and products: dihydrothymine + H2O -> ?; dihydrouracil + H2O -> N-carbamoyl-beta-alanine
Substrates and products: hydantoin + H2O -> hydantoic acid monoamide; phtalimide + H2O -> 2-(aminocarbonyl)benzoic acid
KM: 0.35 mM for Dihydrothymine (pH 9, 60°C); 7.7 mM for Phthalimide (pH 7, 60°C, KM increases about 20-30fold when the reaction temperature increases from 25 to 60°C); 10.1 mM for hydantoin (pH 9, 60°C, KM increases about 20-30fold when the reaction temperature increases from 25 to 60°C)
Specific activity: 13.3 µmol/min/mg (measured at 50°C, increasing the reaction temperature from 25 to 60°C leads to an 50 and 60fold increase in specific activity for dihydrouracil and dihydrothymine, respectively, similar activities are found in other mammals)
Source tissue: liver
Subunits: hexamer (6 * 51000, SDS-PAGE)
Molecular weight: 51000 Da (6 * 51000, SDS-PAGE); 300000 Da (gel filtration)
pH optimum: 7.5-8.5 (shifts to more acidic pH at higher temperatures)
Temperature optimum: 60 °C
Temperature range: 25-60 °C (imidase acitivity increases with the elevation of temperature except for a reaction at pH 6)
pH stability: 6-9 (below 40°C, less stable at 50 and 60°C, stability decreases in acidic or alkaline pH at 60°C)
Thermal stability: 25-60 °C (at a pH around 7.5 and 8.5, imidase is stable at 50°C or at lower temperature for over 2 h, no activity above 70°C)
Purification: salt precipitation, octyl Sepharose, DEAE-Sephacel, chelating Sephacel, gel filtration

Ogawa, J.; Soong, C.L.; Honda, M.; Shimizu, S. Imidase, a dihydropyrimidinase-like enzyme involved in the metabolism of cyclic imides (1997), Eur. J. Biochem., 243, 322-327.
Organisms: Blastobacter sp. A17p-4
Natural substrates and products: dihydrothymine + H2O -> ?; dihydrouracil + H2O -> N-carbamoyl-beta-alanine
Substrates and products: 2,4-thiazolidinedione + H2O -> ?; glutarimide + H2O -> glutaric acid monoamide; hydantoin + H2O <=> hydantoic acid monoamide; maleimide + H2O -> maleic acid monoamide; parabanic acid + H2O -> ?; rhodanine + H2O -> ?; succinimide + H2O <=> succinamic acid monoamide; thiohydantoin + H2O -> ?
Inhibitors (-): heavy metal ions; sulfhydryl reagents (inhibition may be caused by modification of sulfhydryl residues involved in activity)
KM: 0.34 mM for Maleimide; 0.94 mM for succinimide; 4.5 mM for glutarimide; 5.7 mM for hydantoin; 9.4 mM for beta-ureidopropionate; 23 mM for thiohydantoin; 31 mM for rhodanine; 33 mM for 2,4-Thiazolidinedione; 52 mM for dihydrouracil; 62 mM for parabanic acid
Specific activity: 927 µmol/min/mg
Subunits: trimer (3 * 35000, SDS-PAGE)
Molecular weight: 35000 Da (3 * 35000, SDS-PAGE); 105000 Da (gel filtration)
pH optimum: 4.5-8.5 (different pH profile for cyclic ureide and cyclic imide hydrolysis)
Temperature optimum: 60 °C
pH stability: 5-9 (more than 80% initial activity after incubation at 30°C for 30 min)
Thermal stability: 20-60 °C (more than 90% initial activity after incubation at 20-60°C for 30 min at pH 7.5, activity completely lost at 70°C)

Yang, Y.S.; Ramaswamy, S.; Jakoby, W.B. Rat liver imidase (1993), J. Biol. Chem., 268, 10870-10874.
Organisms: Rattus norvegicus
Protein: thermophilic enzyme
Natural substrates and products: 6-methyldihydrouracil + H2O -> 3-ureidobutanoic acid; dihydrothymine + H2O -> ?; dihydrouracil + H2O <=> N-carbamoyl-beta-alanine (cyclization is catalyzed with much lower activity and affinity)
Substrates and products: 3,4-pyridinedicarboximide + H2O -> 4-carbamoyl-alpha-picolinic acid; phthalimide + H2O -> 2-(aminocarbonyl)benzoic acid
Metals and ions: Mg2+ (only the two physiological substrates dihydrouracil and dihydrothymine are hydrolyzed at a greater rate in the presence of 5 mM MgSO4)
Inhibitors (-): N-Carbamoyl-beta-alanine
KM: 0.2 mM for Dihydrothymine (pH 9.5, 30°C); 0.5 mM for 6-methyldihydrouracil (pH 9.5, 30°C); 2 mM for N-Carbamoyl-beta-alanine (pH 5.4, 30°C); 2.2 mM for dihydrouracil (pH 9.5, 30°C); 3.9 mM for Phthalimide (pH 6.5, 30°C)
Specific activity: 27 µmol/min/mg
Source tissue: liver
Subunits: tetramer (4 * 53000, SDS-PAGE)
Molecular weight: 53000 Da (4 * 53000, SDS-PAGE); 230000 Da (gel filtration)
pH optimum: 7.5-9.5 (optimal pH correlates with pKa of the substrates amide proton)
Purification: DEAE-cellulose, polyethylene glycol precipitation, DEAE-Sephacel, isoelectric focusing, hydroxyapatite, DEAE-Sephacel, gel filtration

Huang, C.Y.; Yang, Y.S. The role of metal on imide hydrolysis: metal content and pH profiles of metal ion-replaced mammalian imidase (2002), Biochem. Biophys. Res. Commun., 297, 1027-1032.
Organisms: Sus scrofa
Substrates and products: phthalimide + H2O -> 2-(aminocarbonyl)benzoic acid
Metals and ions: Cd2+ (apoenzyme reconstituted with Co2+ has 15.8fold lower activity than the native Zn-containing enzyme); Co2+ (apoenzyme reconstituted with Co2+ has about 2fold higher activity than the native Zn-containing enzyme); Mn2+ (apoenzyme reconstituted with Co2+ has 4.4fold lower activity than the native Zn-containing enzyme); enzyme reconstituted with Cu2+ and Ni2+ has no enzymatic activity; Zinc (native enzyme contains 1 Zn2+ per subunit)
Source tissue: liver

Huang, C.Y.; Yang, Y.S. A novel cold-adapted imidase from fish Oreochromis niloticus that catalyzes hydrolysis of maleimide (2003), Biochem. Biophys. Res. Commun., 312, 467-472.
Organisms: Agrobacterium tumefaciens, Oreochromis niloticus, Sus scrofa
Protein: NRRL B1, recombinant enzyme expressed in Escherichia coli [Agrobacterium tumefaciens]
Natural substrates and products: the enzyme plays a role in pyrimidine catabolism [Oreochromis niloticus]
Substrates and products: maleimide + H2O -> maleic acid monoamide [Sus scrofa, Agrobacterium tumefaciens, Oreochromis niloticus]; phthalimide + H2O -> 2-(aminocarbonyl)benzoic acid [Sus scrofa, Agrobacterium tumefaciens, Oreochromis niloticus]
KM: 1 mM for Phthalimide (pH 7.9, 25°C) [Sus scrofa]; 1.6 mM for Phthalimide (pH 7.9, 25°C) [Oreochromis niloticus]; 5.8 mM for Phthalimide (pH 7.9, 25°C) [Agrobacterium tumefaciens]; 13 mM for Maleimide (pH 7.9, 25°C) [Sus scrofa]; 180 mM for Maleimide (pH 7.9, 25°C) [Agrobacterium tumefaciens]; 200 mM for Maleimide (pH 7.9, 25°C) [Oreochromis niloticus]
kcat: 7.67 s-1 for Phthalimide (pH 7.9, 25°C) [Agrobacterium tumefaciens]; 25.17 s-1 for Phthalimide (pH 7.9, 25°C) [Sus scrofa]; 106.7 s-1 for Maleimide (pH 7.9, 25°C) [Sus scrofa]; 163.3 s-1 for Maleimide (pH 7.9, 25°C) [Agrobacterium tumefaciens]; 428.3 s-1 for Phthalimide (pH 7.9, 25°C) [Oreochromis niloticus]; 3950 s-1 for Maleimide (pH 7.9, 25°C) [Oreochromis niloticus]
Specific activity: 122 µmol/min/mg [Oreochromis niloticus]
Source tissue: liver [Sus scrofa, Oreochromis niloticus]
Temperature optimum: 55 °C [Oreochromis niloticus]; 70 °C (activity increases when temperature increases from 5 to 70°C) [Sus scrofa]
Temperature range: 15-55 °C (15°C: about 40% of maximal activity, 55°C: maximal activity, 65°C: no activity) [Oreochromis niloticus]
pH stability: 6 (40°C, half-life: 50 min) [Oreochromis niloticus]; 6 (the stability decreases in the order pH 8, pH 7, pH 6, pH 9) [Sus scrofa, Agrobacterium tumefaciens]; 7 (40°C, half-life: 80 min) [Oreochromis niloticus]; 7 (the stability decreases in the order pH 8, pH 7, pH 6, pH 9) [Sus scrofa, Agrobacterium tumefaciens]; 8 (40°C, half-life: 150 min) [Oreochromis niloticus]; 8 (the stability decreases in the order pH 8, pH 7, pH 6, pH 9) [Sus scrofa, Agrobacterium tumefaciens]; 9 (40°C, half-life: 40 min) [Oreochromis niloticus]; 9 (the stability decreases in the order pH 8, pH 7, pH 6, pH 9) [Sus scrofa, Agrobacterium tumefaciens]
Thermal stability: 50 °C (60 min, about 10% loss of activity) [Sus scrofa]; 50 °C (10 min, about 25% loss of activity. 20 min, about 50% loss of activity. 30 min, about 60% loss of activity. 40 min, about 70% loss of activity. 50 min, about 80% loss of activity) [Oreochromis niloticus]; 50 °C (60 min, less than 5% loss of activity) [Agrobacterium tumefaciens]

Shi, Y.W.; Cui, L.F.; Yuan, J.M. Gene cloning, expression, and substrate specificity of an imidase from the strain Pseudomonas putida YZ-26. (2007), Curr. Microbiol., 55, 61-64.
Organisms: Pseudomonas putida, Pseudomonas putida YZ-26
Protein: Q4JG22 [Pseudomonas putida, Pseudomonas putida YZ-26]
Substrates and products: dihydrouracil + H2O -> N-carbamoyl-beta-alanine [Pseudomonas putida, Pseudomonas putida YZ-26]; hydantoin + H2O -> hydantoic acid monoamide [Pseudomonas putida, Pseudomonas putida YZ-26]; maleimide + H2O -> maleic acid monoamide [Pseudomonas putida, Pseudomonas putida YZ-26]; no activity with DL-5-phenylhydantoin and DL-p-hydroxyphenylhydantoin [Pseudomonas putida, Pseudomonas putida YZ-26]; succinimide + H2O -> succinamic acid monoamide [Pseudomonas putida, Pseudomonas putida YZ-26]
KM: 29.2 mM for succinimide [Pseudomonas putida]; 39.1 mM for Maleimide [Pseudomonas putida]; 53.5 mM for hydantoin [Pseudomonas putida]; 74.3 mM for dihydrouracil [Pseudomonas putida]
kcat: 2.107 s-1 for hydantoin [Pseudomonas putida]; 2.94 s-1 for hydantoin [Pseudomonas putida]; 9.14 s-1 for dihydrouracil [Pseudomonas putida]; 479 s-1 for Maleimide [Pseudomonas putida]; 1494 s-1 for succinimide [Pseudomonas putida]
Subunits: x * 33712.6, calculated from sequence [Pseudomonas putida]; x * 36000, (His)6-tagged enzyme, SDS-PAGE [Pseudomonas putida]
Molecular weight: 36000 Da (x * 36000, (His)6-tagged enzyme, SDS-PAGE) [Pseudomonas putida]; 141000 Da (gel filtration) [Pseudomonas putida]
Cloning: overexpressed in Escherichia coli [Pseudomonas putida]
Purification: recombinant enzyme [Pseudomonas putida]

Shi, Y.W.; Liu, X.Q.; Shi, P.; Zhang, X.Y. Characterization of zinc-binding properties of a novel imidase from Pseudomonas putida YZ-26 (2010), Arch. Biochem. Biophys., 494, 1-6.
Organisms: Pseudomonas putida, Pseudomonas putida YZ-26
Substrates and products: DL-5-hydantoin + H2O -> hydantoic acid monoamide [Pseudomonas putida, Pseudomonas putida YZ-26]
Metals and ions: Cobalt (purified imidase, less the addition of any metals, reveals 0.514 mol zinc, 0.102 mol cobalt, and 0.179 mol nickel per subunit) [Pseudomonas putida]; Nickel (purified imidase, less the addition of any metals, reveals 0.514 mol zinc, 0.102 mol cobalt, and 0.179 mol nickel per subunit) [Pseudomonas putida]; Zinc (purified imidase, less the addition of any metals, reveals 0.514 mol zinc, 0.102 mol cobalt, and 0.179 mol nickel per subunit. Enzyme purified from cells grown in zinc-supplemented medium contain an approximate stoichiometric amount of the metal of 1.65 mol zinc per subunit. The activity of the apo-imidase depleted of zinc is recovered with the addition of zinc in the lower concentration of 0-20 micorM, whereas the enzymatic activity is decreased in the presence of high concentration of zinc above 100 microM) [Pseudomonas putida]
Inhibitors (-): 8-hydroxyquinoline (5 mM, 9.4% residual activity) [Pseudomonas putida]; EDTA (5 mM, 43.6% residual activity) [Pseudomonas putida]; Pyridine-2,4-dicarboxylate (5 mM, 20.8% residual activity) [Pseudomonas putida]
Variants: C7G/C108G (decrease in absorbance at 500 nm by 12.8%. Less than 10% of wild-type activity) [Pseudomonas putida]; H151G (120% of wild-type activity) [Pseudomonas putida]; H247A (decrease in absorbance at 500 nm by 32.4%. Less than 10% of wild-type activity) [Pseudomonas putida]; H86A (decrease in absorbance at 500 nm by 14.7%. Less than 10% of wild-type activity) [Pseudomonas putida]
Renaturation: the activity of the apo-imidase depleted of zinc is recovered with the addition of zinc in the lower concentration of 0-20 micorM, whereas the enzymatic activity is decreased in the presence of high concentration of zinc above 100 microM [Pseudomonas putida]

Fan, Z.; Qi, J.; Shi, Y.; Liu, Y. Crystallization and preliminary X-ray diffraction analysis of cyclic imide hydrolase (CIH) from Pseudomonas putida YZ-26 (2011), Acta Crystallogr. Sect. F, 67, 521-523.
Organisms: Pseudomonas putida, Pseudomonas putida YZ-26
Protein: Q4JG22 [Pseudomonas putida, Pseudomonas putida YZ-26]
Subunits: tetramer (4 * 35000, SDS-PAGE, recombinant protein with His-tag and a thrombin site) [Pseudomonas putida]
Molecular weight: 35000 Da (4 * 35000, SDS-PAGE, recombinant protein with His-tag and a thrombin site) [Pseudomonas putida]; 140000 Da (gel filtration, recombinant protein with His-tag and a thrombin site) [Pseudomonas putida]
Crystal structure: to 1.9 A resolution, space group C2221 [Pseudomonas putida]
Cloning: expression in Escherichia coli [Pseudomonas putida]

Niu, L.; Liu, X.; Shi, Y. [Reactivity and function of cysteine residues in imidase from Pseudomonas putida YZ-26] (2011), Wei Sheng Wu Xue Bao, 51, 776-782.
Organisms: Pseudomonas putida, Pseudomonas putida YZ-26
Protein: Q4JG22 [Pseudomonas putida, Pseudomonas putida YZ-26]
Substrates and products: DL-5-hydantoin + H2O -> hydantoic acid monoamide [Pseudomonas putida, Pseudomonas putida YZ-26]
Metals and ions: Zn2+ (residue C7 is required or binding of Zn2+ and maintaining the stability of the enzyme) [Pseudomonas putida]
Variants: C108G (72% of wild-type activity. Like wild-type, mutant forms tetramers. It has a high binding ability for Zn2+) [Pseudomonas putida]; C7G (complete loss of activity. Mutant is a mixture of monomers and oligomers and displays decreased binding of Zn2+) [Pseudomonas putida]; C7G/C108G (complete loss of activity. Mutants is a multimer, with decreased binding ability for Zn2+) [Pseudomonas putida]
Names used: CIH [Pseudomonas putida]; cyclic imide hydrolase [Pseudomonas putida]